PHLPP1
Type: protein
Organism: Homo sapiens
Identifier: O60346
Protein name: PH domain leucine-rich repeat-containing protein phosphatase 1

Curated causal relations that act on it:
- CSNK1A1 (Casein kinase I isoform alpha) destabilizes PHLPP1 by phosphorylation at Thr1363 (HVQSVLLtPQDEFFI), Ser1359 (VPRPHVQsVLLTPQD).
  Evidence (PMID 19797085; Homo sapiens, HEK-293T cell): We show that the beta-TrCP-mediated degradation requires phosphorylation of PHLPP1 by casein kinase I and glycogen synthase kinase 3beta (GSK-3beta), and activation of the phosphatidylinositol 3-kinase/Akt pathway suppresses the degradation of PHLPP1 by inhibiting the GSK-3beta activity.
- GSK3B (Glycogen synthase kinase-3 beta) destabilizes PHLPP1 by phosphorylation at Thr1363 (HVQSVLLtPQDEFFI), Ser1359 (VPRPHVQsVLLTPQD).
  Evidence (PMID 19797085; Homo sapiens, HEK-293T cell): We show that the beta-TrCP-mediated degradation requires phosphorylation of PHLPP1 by casein kinase I and glycogen synthase kinase 3beta (GSK-3beta), and activation of the phosphatidylinositol 3-kinase/Akt pathway suppresses the degradation of PHLPP1 by inhibiting the GSK-3beta activity.
- GSK3B (Glycogen synthase kinase-3 beta) down-regulates PHLPP1 by phosphorylation at Ser1359 (VPRPHVQsVLLTPQD).
  Evidence (PMID 19797085; Homo sapiens): In addition, we show that the beta-trcp-mediated degradation requires phosphorylation of phlpp1 by casein kinase i and glycogen synthase kinase 3beta (gsk-3beta), and activation of the phosphatidylinositol 3-kinase/akt pathway suppresses the degradation of phlpp1 by inhibiting the gsk-3beta activity.